(2S)-naringenin + 2-oxoglutarate + O2 = (2R,3R)-dihydrokaempferol + succinate + CO2
Rhea reaction RHEA:61084

Left side:
- (2S)-naringenin [(S)-naringenin]: CHEBI:17846; formula C15H12O5, charge 0; SMILES O=C1C[C@@H](c2ccc(O)cc2)Oc2cc(O)cc(O)c21
- 2-oxoglutarate [2-oxoglutarate(2−)]: CHEBI:16810; formula C5H4O5, charge -2; SMILES O=C([O-])CCC(=O)C(=O)[O-]
- O2 [dioxygen]: CHEBI:15379; formula O2, charge 0; SMILES O=O
Right side:
- (2R,3R)-dihydrokaempferol [(+)-dihydrokaempferol]: CHEBI:15401; formula C15H12O6, charge 0; SMILES O=C1c2c(O)cc(O)cc2O[C@H](c2ccc(O)cc2)[C@H]1O
- succinate [succinate(2−)]: CHEBI:30031; formula C4H4O4, charge -2; SMILES O=C([O-])CCC(=O)[O-]
- CO2 [carbon dioxide]: CHEBI:16526; formula CO2, charge 0; SMILES O=C=O
Reaction SMILES (left to right): O=C1C[C@@H](C2=CC=C(O)C=C2)OC2=CC(O)=CC(O)=C12.O=C([O-])CCC(=O)C(=O)[O-].O=O>>O=C1C2=C(O)C=C(O)C=C2O[C@H](C2=CC=C(O)C=C2)[C@H]1O.O=C([O-])CCC(=O)[O-].O=C=O
Status: approved, chemically balanced.
Gene Ontology function: GO:0045486 flavanone 3-dioxygenase activity
Cross-references: MetaCyc NARINGENIN-3-DIOXYGENASE-RXN; KEGG R02444
Specific form of: a (2S)-flavan-4-one + 2-oxoglutarate + O2 = a (2R,3R)-dihydroflavonol + succinate + CO2 (RHEA:18621)

Enzymes curated in Swiss-Prot (2 proteins, 1 organisms):
- Crocosmia x crocosmiiflora (Montbretia) (Crocosmia aurea x Crocosmia pottsii): F3H-2, Flavanone 3-dioxygenase F3H2 (A0A4D6Q4T7; physiological direction left-to-right; experimental; PMID:31004005); F3H-1, Flavanone 3-dioxygenase F3H1 (A0A4D6Q9B0; physiological direction left-to-right; experimental; PMID:31004005)

Literature: PMID:29088063, PMID:27070290, PMID:26650932, PMID:31004005, PMID:27286810
